Pathway figure: The major pathway of rRNA processing in the nucleolus and cytosol
Paper: Postbiotics Combination Synergises the Antiproliferative Effects of Doxorubicin in Gastric Cancer Cells: A Cellular and Molecular Deep Dive. Radwa A. Eladwy, et al. Int J Mol Sci. 2026 Jan;27(1). PMC12785482, F3
Text mining of the figure suggests these Homo sapiens genes: XRN2, NOL11, BOP1, UTP18, RBM28, NOL12, EXOSC10, RRP1, RPS6, RPS28, RPS9, RPS7, RPS27, RPS11, RPS2, RPS3A, RPS5, RPS13, RPS8, RPS27L, NIP7, RPS14, FTSJ3, RPS24, RPS15A, FCF1, RPS16, RPS23, MT-TA, EXOSC5, CSNK1E, CSNK1D, NOB1, RIOK3, RIOK1, RIOK2, LTV1, PNO1, TSR1, BYSL, GNL3, EBNA1BP2, NOL9, LAS1L, SENP3, ERI1, C1D, DIS3, MPHOSPH6, ISG20L2

Caption: A schematic representation of the major pathway of rRNA processing in the nucleolus and cytosol. Proteins indicated in red were significantly upregulated, while proteins indicated in blue were downregulated in Dox-treated AGS cells compared to control untreated cells. The figure was generated by Qiagen Ingenuity Pathway Analysis (IPA)
